Enzyme: FRK (fyn related Src family tyrosine kinase)
Organism: Homo sapiens
Source: iPTMnet

Substrates (phosphorylation sites) (2):
- FRK (fyn related Src family tyrosine kinase): Y387 (neXtProt); PMID 15186217
- PTEN (phosphatase and tensin homolog): Y336 (neXtProt); Y336 (UniProt); PMID 19345329
